EC 4.2.1.11: phosphopyruvate hydratase (BRENDA) (part 1 of 7)
Reaction: 2-phospho-D-glycerate = phosphoenolpyruvate + H2O
Class: phosphopyruvate hydratase
BRENDA pathways: glycolysis; methionine metabolism
KEGG pathways: Biosynthesis of secondary metabolites; Cysteine and methionine metabolism; Glycolysis / Gluconeogenesis; Methane metabolism; Microbial metabolism in diverse environments
MetaCyc pathways: 1-butanol autotrophic biosynthesis (engineered); Bifidobacterium shunt; Entner-Doudoroff pathway I; Entner-Doudoroff pathway II (non-phosphorylative); Entner-Doudoroff pathway III (semi-phosphorylative); Rubisco shunt; S-methyl-5-thio-alpha-D-ribose 1-phosphate degradation I; ethene biosynthesis V (engineered); formaldehyde assimilation I (serine pathway); gluconeogenesis I; gluconeogenesis II (Methanobacterium thermoautotrophicum); gluconeogenesis III; glycerol degradation to butanol; glycolysis I (from glucose 6-phosphate); glycolysis II (from fructose 6-phosphate); glycolysis III (from glucose); glycolysis IV; glycolysis V (Pyrococcus); heterolactic fermentation; photosynthetic 3-hydroxybutanoate biosynthesis (engineered); superpathway of glucose and xylose degradation

Batke, J.; Nazaryan, K.B.; Karapetian, N.H. Complex of brain D-phosphoglycerate mutase and gamma enolase and its reactivation by D-glycerate 2,3-bisphosphate (1988), Arch. Biochem. Biophys., 264, 510-518.
Organisms: Bos taurus
Substrates and products: 2-phospho-D-glycerate -> phosphoenolpyruvate
Inhibitors (-): D-glycerate-2-phosphate (mixed-type inhibition in the binding of D-glycerate-2-phosphate and D-phosphoglycerate mutase to the D-glycerate-2-phosphate binding site on the enolase in absence of D-glycerate-2,3-diphosphate, inhibition is almost fully reverted by D-glycerate-2,3-diphosphate)
Source tissue: brain

Scopes, R.K.; Stoter, A. Purification of all glycolytic enzymes from one muscle extract (1982), Methods Enzymol., 90, 479-490.
Organisms: Oryctolagus cuniculus
Substrates and products: 2-phospho-D-glycerate -> phosphoenolpyruvate
Source tissue: heart (back and hind legs)

Malmstroem, B.G. Enolase (1961), The Enzymes, 2nd Ed (Boyer, P. D. , Lardy, H. , Myrbäck, K. , eds. ), 5, 471-494.
Organisms: Saccharomyces cerevisiae, Solanum tuberosum
Protein: exists in at least 3 distinct forms [Saccharomyces cerevisiae]
Reaction and mechanism: 2-phospho-D-glycerate = phosphoenolpyruvate + H2O (mechanism) [Saccharomyces cerevisiae]
Natural substrates and products: 2-phospho-D-glycerate -> ? (enzyme of glycolysis) [Saccharomyces cerevisiae]
Substrates and products: 2-phospho-D-glycerate -> phosphoenolpyruvate [Saccharomyces cerevisiae, Solanum tuberosum]
Activators (+): -SH groups required for activity [Solanum tuberosum]
Inhibitors (-): 3-hydroxypropionic acid phosphate [Saccharomyces cerevisiae]; D-2,3-dihydroxyisobutyric acid 2-phosphate [Saccharomyces cerevisiae]; D-erythro-2,3-dihydroxybutyric acid 2-phosphate [Saccharomyces cerevisiae]; D-erythro-2,3-dihydroxybutyric acid 3-phosphate [Saccharomyces cerevisiae]; D-glyceric acid 3-phosphate [Saccharomyces cerevisiae]; D-lactic acid phosphate [Saccharomyces cerevisiae]; F- [Saccharomyces cerevisiae]; no inhibition by SH-reagents [Saccharomyces cerevisiae]; phosphate [Saccharomyces cerevisiae]
Molecular weight: 63700 Da (calculation from sedimentation and diffusion data) [Saccharomyces cerevisiae]

Spring, T.G.; Wold, F. The purification and characterization of Escherichia coli enolase (1971), J. Biol. Chem., 246, 6797-6802.
Organisms: Escherichia coli
Substrates and products: 2-phospho-D-glycerate -> phosphoenolpyruvate
Metals and ions: Mg2+ (dependent on)
Inhibitors (-): F-
Specific activity: 158 µmol/min/mg
Subunits: dimer (2 * 46000, SDS-PAGE)
Molecular weight: 46000 Da (2 * 46000, SDS-PAGE); 90000 Da (sedimentation velocity and sedimentation equilibrium experiments)
pH optimum: 8.1

Winstead, J.A. Isolation and characterization of enolase from the rhesus monkey (Macaca mulatta) (1972), Biochemistry, 11, 1046-1051.
Organisms: Macaca mulatta
Substrates and products: 2-phospho-D-glycerate -> phosphoenolpyruvate
Metals and ions: Co2+ (absolute requirement for divalent metal ions, 9% of the activity with Mg2+); Mg2+ (absolute requirement for divalent metal ions, Mg2+ is most effective); Mn2+ (absolute requirement for divalent metal ions); Mn2+ (46% of the activation with Mg2+); Zn2+ (absolute requirement for divalent metal ions, 35% of the activation with Mg2+)
Inhibitors (-): Ca2+; phosphate
Specific activity: 86.54 µmol/min/mg
Source tissue: skeletal muscle
Molecular weight: 82000 Da (low speed sedimentation without reaching equilibrium)
pH optimum: 7
pH range: 6-9 (pH 6.0: about 35% of maximal activity, pH 9.0: about 30% of maximal activity)
Storage: 4°C, 70% saturated ammonium sulfate solution, stable for several months

Oh, S.K.; Brewer, J.M. Purification and properties of enolase from swine kidney (1973), Arch. Biochem. Biophys., 157, 491-499.
Organisms: Sus scrofa
Substrates and products: 2-phospho-D-glycerate <=> phosphoenolpyruvate; 2-phospho-D-glycerate -> phosphoenolpyruvate + H2O; phosphoenolpyruvate <=> 2-phospho-D-glycerate
Metals and ions: KCl (required for maximal activity); Mg2+ (Km: 0.43 mM)
Inhibitors (-): 2-phosphoglycerate (substrate inhibition)
KM: 0.05 mM for 2-phospho-D-glycerate; 0.11 mM for phosphoenolpyruvate
Source tissue: kidney
Subunits: dimer (2 * 52000, SDS-PAGE)
Molecular weight: 52000 Da (2 * 52000, SDS-PAGE); 88000 Da (sedimentation velocity measurement); 110000 Da (gel filtration)
pH optimum: 6.8
Stability: Mg2+, 20% sucrose or glycerol stabilize enzyme in dilute solutions
Storage: 4°C, 1 mg/ml or more, 0.1 M imidazole HCl, pH 7.0 and 2 mM MgCl2, stable for at least 2 months

Brewer, J.M.; Glover, C.V.C.; Holland, M.J.; Lebioda, L. Significance of the enzymatic properties of yeast S39A enolase to the catalytic mechanism (1998), Biochim. Biophys. Acta, 1383, 351-355.
Organisms: Saccharomyces cerevisiae
Protein: mutant S39A of isoenzyme 1
Substrates and products: 2-phospho-D-glycerate -> phosphoenolpyruvate; 2-phospho-D-glycerate -> phosphoenolpyruvate + H2O
Inhibitors (-): phosphonoacetohydroxamate
KM: 0.032 mM for 2-phospho-D-glycerate (in presence of 1 mM Mg2+, native enzyme); 0.131 mM for 2-phospho-D-glycerate (in presence of 1 mM Mg2+, mutant enzyme S39A)
kcat: 0.018-0.019 s-1 for 2-phospho-D-glycerate (mutant enzyme S39A, pH 7.8, 21-23°C); 230 s-1 for 2-phospho-D-glycerate (native enolase, pH 7.8, 21-23°C)
Variants: S39A (mutant of isoenzyme 1, relative maximal velocity of 0.01% and an activation constant for Mg2+ ca. 10fold higher, compared with the native enzyme)

Rider, C.C.; Taylor, C.B. Enolase isoenzymes in rat tissues. Electrophoretic, chromatographic, immunological and kinetic properties (1974), Biochim. Biophys. Acta, 365, 285-300.
Organisms: Rattus norvegicus
Substrates and products: 2-phospho-D-glycerate <=> phosphoenolpyruvate; 2-phospho-D-glycerate -> phosphoenolpyruvate + H2O; phosphoenolpyruvate <=> 2-phospho-D-glycerate
KM: 0.12 mM for 2-phospho-D-glycerate (muscle enzyme); 0.14 mM for 2-phospho-D-glycerate (liver enzyme); 0.31 mM for phosphoenolpyruvate (liver enzyme); 0.37 mM for phosphoenolpyruvate (muscle enzyme)
Specific activity: 87 µmol/min/mg (muscle enolase); 120 µmol/min/mg (muscle enolase)
Source tissue: adipose tissue (enolase I); blood (enolase I); heart (enolase I and III); kidney (enolase I); liver (enolase I); muscle (contains only enolase III); spleen (enolase I)
Subunits: dimer (2 * 53000, liver enzyme, SDS-PAGE); dimer (2 * 49000, muscle enzyme, SDS-PAGE)
Molecular weight: 49000 Da (2 * 49000, muscle enzyme, SDS-PAGE); 53000 Da (2 * 53000, liver enzyme, SDS-PAGE); 91000 Da (liver enzyme, gel filtration); 93000 Da (muscle enzyme, gel filtration)
Storage: 4°C, stable for several months
Purification: liver enzyme; muscle enzyme

Spring, T.G.; Wold, F. Enolase from Escherichia coli (1975), Methods Enzymol., 42C, 323-329.
Organisms: Escherichia coli
Substrates and products: 2-phospho-D-glycerate -> phosphoenolpyruvate
Metals and ions: Mg2+ (activation)
Inhibitors (-): F-
pH optimum: 8.1

Wold, F. Enolase from fish muscle (1975), Methods Enzymol., 42C, 329-334.
Organisms: Oncorhynchus keta, Oncorhynchus kisutch, Oncorhynchus mykiss
Substrates and products: 2-phospho-D-glycerate -> phosphoenolpyruvate [Oncorhynchus mykiss, Oncorhynchus kisutch, Oncorhynchus keta]
Metals and ions: Mg2+ (activation) [Oncorhynchus mykiss, Oncorhynchus kisutch, Oncorhynchus keta]
Inhibitors (-): F- [Oncorhynchus keta, Oncorhynchus kisutch, Oncorhynchus mykiss]
Specific activity: 83 µmol/min/mg [Oncorhynchus kisutch]; 92 µmol/min/mg [Oncorhynchus keta]; 94 µmol/min/mg [Oncorhynchus mykiss]
pH optimum: 6.9-7.1 [Oncorhynchus mykiss, Oncorhynchus kisutch, Oncorhynchus keta]

Tanaka, M.; Taniguchi, T.; Ohkubo, T.; Nakashima, K. cDNA cloning and characterization of neuron-specific enolase from chicken (1998), Biochim. Biophys. Acta, 1395, 28-33.
Organisms: Gallus gallus
Protein: gamma-enolase
Substrates and products: 2-phospho-D-glycerate -> phosphoenolpyruvate
Cloning: gamma-enolase

Baranowski, T.; Wolna, E. Enolase from human muscle (1975), Methods Enzymol., 42C, 335-338.
Organisms: Homo sapiens
Substrates and products: 2-phospho-D-glycerate -> phosphoenolpyruvate; 2-phospho-D-glycerate -> phosphoenolpyruvate + H2O
Metals and ions: Mg2+ (Km: 6 mM)
KM: 0.3 mM for 2-phospho-D-glycerate
Source tissue: muscle
Subunits: dimer (2 * 45000, SDS-PAGE)
Molecular weight: 45000 Da (2 * 45000, SDS-PAGE)
pH optimum: 6.8 (imidazole buffer, Tris buffer); 7.1 (phosphate buffer)

Singh, R.P.; Setlow, P. Enolase from spores and cells of Bacillus megaterium: two-step purification of the enzyme and some of its properties (1978), J. Bacteriol., 134, 353-355.
Organisms: Priestia megaterium
Substrates and products: 2-phospho-D-glycerate -> phosphoenolpyruvate; 2-phospho-D-glycerate -> phosphoenolpyruvate + H2O
Metals and ions: Mg2+ (required); Mg2+ (Km: 0.47 mM)
Inhibitors (-): EDTA; F-; no inhibition by NEM and iodoacetate
KM: 0.71 mM for 2-phospho-D-glycerate
Source tissue: spore (germinated); vegetative
Subunits: octamer (8 * 42000, SDS-PAGE)
Molecular weight: 42000 Da (8 * 42000, SDS-PAGE); 335000 Da (gel filtration)
pH optimum: 8
Storage: in the frozen state, stable for 6 months

Sharma, H.K.; Rothstein, M. Age-related changes in the properties of enolase from Turbatrix aceti (1978), Biochemistry, 17, 2869-2876.
Organisms: Turbatrix aceti
Natural substrates and products: 2-phospho-D-glycerate -> ? (age-related changes in the properties of the enzyme)
Substrates and products: 2-phospho-D-glycerate -> phosphoenolpyruvate

Hullin, D.A.; Brown, K.; Kynoch, P.A.M.; Smith, C.; Thompson, R.J. Purification, radioimmunoassay, and distribution of human brain 14-3-2 protein (nervous-system specific enolase) in human tissues (1980), Biochim. Biophys. Acta, 628, 98-108.
Organisms: Homo sapiens
Protein: 2 forms: homdimeric form and heterodimeric form
Substrates and products: 2-phospho-D-glycerate -> phosphoenolpyruvate
Source tissue: adrenal gland; blood; brain; erythrocyte; heart; kidney; large intestine; liver; lung; present in all human organs but at levels less than 3% of those found in human brain, with especially low levels in liver, kidney, and skeletal muscle, and with the highest level in adrenal and large intestine; ovary; prostate gland; skeletal muscle; small intestine; spleen; testis; thyroid gland; uterus
Subunits: dimer (2 * 50000, SDS-PAGE)
Molecular weight: 50000 Da (2 * 50000, SDS-PAGE); 62000 Da (gel filtration); 100000 Da (sucrose density gradient centrifugation)
Names used: 14-3-2 protein

Sakimura, K.; Kushiya, E.; Obinata, M.; Odani, S.; Takahashi, Y. Molecular cloning and the nucleotide sequence of cDNA for neuron-specific enolase messenger RNA of rat brain (1985), Proc. Natl. Acad. Sci. USA, 82, 7453-7457.
Organisms: Rattus norvegicus
Substrates and products: 2-phospho-D-glycerate -> phosphoenolpyruvate
Source tissue: brain
Subunits: x * 46914, calculation from nucleotide sequence
Molecular weight: 46914 Da (x * 46914, calculation from nucleotide sequence)

Suzuki, F.; Umeda, Y.; Kato, K. Rat brain enolase isozymes. Purification of three forms of enolase (1980), J. Biochem., 87, 1587-1594.
Organisms: Rattus norvegicus
Protein: 3 forms of the enzyme: enolase I, enolase II and enolase III
Substrates and products: 2-phospho-D-glycerate -> phosphoenolpyruvate; 2-phospho-D-glycerate -> phosphoenolpyruvate + H2O; phosphoenolpyruvate -> 2-phospho-D-glycerate
KM: 0.036 mM for 2-phospho-D-glycerate (enolase III); 0.045 mM for 2-phospho-D-glycerate (enolase II); 0.057 mM for 2-phospho-D-glycerate (enolase I); 0.14 mM for phosphoenolpyruvate (enolase III); 0.15 mM for phosphoenolpyruvate (enolase I); 0.19 mM for phosphoenolpyruvate (enolase II)
Specific activity: 51 µmol/min/mg (enolase III); 68 µmol/min/mg (enolase II); 87 µmol/min/mg (enolase I)
Source tissue: brain (enolase I (alpha,alpha-enolase), enolase II (alpha,gamma-enolase), enolase III (gamma,gamma-enolase))
Subunits: dimer (2 * 49000, enolase I, SDS-PAGE); dimer (1 * 46000 + 1 * 49000, enolase II, SDS-PAGE); dimer (2 * 46000, enolase III, SDS-PAGE)
Molecular weight: 46000 Da (1 * 46000 + 1 * 49000, enolase II, SDS-PAGE); 46000 Da (2 * 46000, enolase III, SDS-PAGE); 49000 Da (2 * 49000, enolase I, SDS-PAGE); 49000 Da (1 * 46000 + 1 * 49000, enolase II, SDS-PAGE)
Purification: enolase 1, enolase II, enolase III

Tanaka, M.; Sugisaki, K.; Nakashima, K. Purification, characterization, and distribution of enolase isozymes in chicken (1985), J. Biochem., 98, 1527-1534.
Organisms: Gallus gallus
Substrates and products: 2-phospho-D-glycerate -> phosphoenolpyruvate; 2-phospho-D-glycerate -> phosphoenolpyruvate + H2O
KM: 0.029 mM for 2-phospho-D-glycerate (brain enolase I, brain enolase II, brain enolase III); 0.038 mM for 2-phospho-D-glycerate (muscle enolase)
Specific activity: 79.8 µmol/min/mg (brain enolase III); 82.8 µmol/min/mg (brain enolase I); 92.3 µmol/min/mg (muscle enolase)
Source tissue: brain (the brain alpha,gamma and gamma,gamma forms are not detectable in the early embryonic stage and increase gradually during the development of the brain, whereas the alpha,alpha form exists at an almost constant level during development); brain (enolase I (alpha,alpha-enolase), enolase II (alpha,gamma-enolase), enolase III (gamma,gamma-enolase)); skeletal muscle (contains a single enzyme form); skeletal muscle (beta,beta-enolase, complete switching from alpha,alpha enolase to beta,beta enolase during the period around hatching)
Subunits: dimer (alpha,gamma, 1 * 51000 + 1 * 52000, brain enolase II, SDS-PAGE); dimer (gamma,gamma, 2 * 52000, brain enolase III, SDS-PAGE); dimer (alpha,alpha, 2 * 51000, brain enolase I, SDS-PAGE); dimer (beta,beta, 2 * 51500, muscle enolase, SDS-PAGE)
Molecular weight: 51000 Da (alpha,gamma, 1 * 51000 + 1 * 52000, brain enolase II, SDS-PAGE); 51000 Da (alpha,alpha, 2 * 51000, brain enolase I, SDS-PAGE); 51500 Da (beta,beta, 2 * 51500, muscle enolase, SDS-PAGE); 52000 Da (alpha,gamma, 1 * 51000 + 1 * 52000, brain enolase II, SDS-PAGE); 52000 Da (gamma,gamma, 2 * 52000, brain enolase III, SDS-PAGE); 100000 Da (gel filtration)
pH optimum: 6.8 (brain enolase I, brain enolase III); 6.8 (muscle enolase)
Thermal stability: 55 °C (60 min, in presence of Mg2+, enolase II retains more than 40% of its activity, brain enolase I and II lose 80% of their activities. In absence of Mg2+ all enolases quickly lose activity)

Shimizu, A.; Suzuki, F.; Kato, K. Purification of two enolases from human brain using a chromatofocusing column (1982), Biochim. Biophys. Acta, 717, 348-354.
Organisms: Homo sapiens
Substrates and products: 2-phospho-D-glycerate -> phosphoenolpyruvate
Specific activity: 69.6 µmol/min/mg
Source tissue: brain
pH optimum: 6.8

Entian, K.D.; Meurer, B.; Mecke, D. Purification of three distinct enolase isoenzymes from yeast (1983), Anal. Biochem., 132, 225-228.
Organisms: Saccharomyces cerevisiae
Protein: strain cat 1.S3-14A
Substrates and products: 2-phospho-D-glycerate -> phosphoenolpyruvate
Specific activity: 135 µmol/min/mg
Molecular weight: 77000 Da (gel filtration)
Storage: 4°C, 15% ethylene glycol, stable for at least 3 months

Rose, S.L.; Dickinson, L.C.; Westhead, E.W. Kinetic and physical properties of Co2+ enolase (1984), J. Biol. Chem., 259, 4405-4413.
Organisms: Saccharomyces cerevisiae
Substrates and products: 2-phospho-D-glycerate -> phosphoenolpyruvate; 2-phospho-D-glycerate -> phosphoenolpyruvate + H2O
Metals and ions: Co2+ (activates in 0.1 M KCl, maximum activity at 0.0035 mM. Maximum of 4 Co2+ ions are bound per dimer)
KM: 0.031 mM for 2-phospho-D-glycerate (at 0.035 mM Co2+)

Sinha, S.; Brewer, J.M. Purification and comparative characterization of an enolase from spinach (1984), Plant Physiol., 74, 834-840.
Organisms: Solanum tuberosum, Spinacia oleracea
Substrates and products: 2-phospho-D-glycerate -> phosphoenolpyruvate [Spinacia oleracea, Solanum tuberosum]; 2-phospho-D-glycerate -> phosphoenolpyruvate + H2O [Spinacia oleracea]
Metals and ions: Cd2+ (14% of the activation with Mg2+) [Spinacia oleracea]; Cu2+ (20% of the activiation with Mg2+) [Spinacia oleracea]; Mg2+ (activation by several divalent cation, Mg2+ is most effective) [Spinacia oleracea]; Mn2+ (19% of the activation with Mg2+) [Spinacia oleracea]; Zn2+ (12% of the activation with Mg2+) [Spinacia oleracea]
Activators (+): contains 23 half-cystines per mol of subunit [Spinacia oleracea]
Inhibitors (-): F- [Spinacia oleracea]
KM: 0.045 mM for 2-phospho-D-glycerate [Spinacia oleracea]
Subunits: dimer (2 * 50000, SDS-PAGE) [Spinacia oleracea]
Molecular weight: 50000 Da (2 * 50000, SDS-PAGE) [Spinacia oleracea]; 93000 Da (gel filtration) [Spinacia oleracea]
pH optimum: 7.8-8 [Spinacia oleracea]

Miernyk, J.A.; Dennis, D.T. Enolase isozymes from Ricinus communis: partial purification and characterization of the isozymes (1984), Arch. Biochem. Biophys., 233, 643-651.
Organisms: Ricinus communis
Protein: L. Cv. Baker 296
Substrates and products: 2-phospho-D-glycerate <=> phosphoenolpyruvate; 2-phospho-D-glycerate -> phosphoenolpyruvate + H2O; phosphoenolpyruvate <=> 2-phospho-D-glycerate
Metals and ions: Co2+ (less than 40% of the activation with Mg2+); Mg2+ (absolute requirement for divalent metal ions, Mg2+ is most effective); Mn2+ (Km for the cytoplasmic isoenzyme: 1.2 mM); Mn2+ (absolute requirement for divalent metal ions); Mn2+ (Km for the plastidic isoenzyme: 1.4 mM); Mn2+ (10% of the activation with Mg2+)
Inhibitors (-): 2-phosphoglycerate (competitive); F-
KM: 0.025 mM for 2-phospho-D-glycerate (plastidic isoenzyme); 0.061 mM for 2-phospho-D-glycerate (cytosolic isoenzyme); 2.6 mM for phosphoenolpyruvate (plastidic isoenzyme); 7.2 mM for phosphoenolpyruvate (cytosolic isoenzyme)
Specific activity: 197.4 µmol/min/mg (plastidic isoenzyme); 200 µmol/min/mg; 252.4 µmol/min/mg (cytosolic isoenzyme)
Localisation: cytosol; plastid
Source tissue: endosperm (developing)
pH optimum: 6 (formation of 2-phosphoglycerate, plastidic isoenzyme); 7.5 (formation of phosphoenolpyruvate); 7.8 (formation of 2-phosphoglycerate, cytosolic isoenzyme)
Purification: partial

McAleese, S.M.; Thomson, F.E.; Dunbar, B.; Fothergill, J.E. Human alpha-enolase and gamma-enolase: purification and amino acid sequence comparisons (1987), Biochem. Soc. Trans., 15, 377-378.
Organisms: Homo sapiens
Substrates and products: 2-phospho-D-glycerate -> phosphoenolpyruvate
Specific activity: 64 µmol/min/mg
Source tissue: brain
Purification: alpha,alpha-enolase and gamma,gamma-enolase

Dannelly, H.K.; Reeves, H.C. Purification and characterization of enolase from Escherichia coli (1988), Curr. Microbiol., 17, 265-268.
Organisms: Escherichia coli
Protein: JA 200 pLC 11-8
Substrates and products: 2-phospho-D-glycerate -> phosphoenolpyruvate
Subunits: dimer (2 * 46000, SDS-PAGE)
Molecular weight: 46000 Da (2 * 46000, SDS-PAGE); 92000 Da (gel filtration)

Segil, N.; Shrutkowski, A.; Dworkin, M.B.; Dworkin-Rastl, E. Enolase isoenzymes in adult and developing Xenopus laevis and characterization of a cloned enolase sequence (1988), Biochem. J., 251, 31-39.
Organisms: Xenopus laevis
Protein: 5 isoenzymes
Substrates and products: 2-phospho-D-glycerate -> phosphoenolpyruvate
Source tissue: brain; embryo; larva; liver; 5 isoenzymes, one isoenzyme form is present in all tissues tested, two additional forms are expressed in oocytes, embryos, adult liver and adult brain, two further forms are restricted to larval and adult muscle; muscle; oocyte

Merkulova, T.; Lucas, M.; Jabet, C.; Lamande, N.; Rouzeau, J.D.; Gros, F.; Lazar, M.; Keller, A. Biochemical characterization of the mouse muscle-specific enolase: developmental changes in electrophoretic variants and selective binding to other proteins (1997), Biochem. J., 323, 791-800.
Organisms: Mus musculus
Natural substrates and products: 2-phospho-D-glycerate -> ? (beta,beta-enolase binds with high affinity the adjacent enzymes in the glycolytic pathway (pyruvate kinase and phosphoglycerate mutase), beta,beta-enolase binds with high affinity sarcomeric troponin but not actin and tropomyosin)
Substrates and products: 2-phospho-D-glycerate -> phosphoenolpyruvate; 2-phospho-D-glycerate -> phosphoenolpyruvate + H2O
KM: 0.078 mM for 2-phospho-D-glycerate
Source tissue: the embryonic alpha,alpha isoform remains distributed in many adult cell types, wheras a transition towards beta,beta-isoform and gamma,gamma-isoform occurs in striated muscle cells and neurons respectively; muscle (hindlimb muscle)
Storage: -74°C, pH 7.0, stable for up to 10 months, provided that multiple freezing and thawing steps are avoided
Purification: beta,beta-enolase

Andronicos, N.M.; Ranson, M.; Bognacki, J.; Baker, M.S. The human ENO1 gene product (recombinant human alpha-enolase) displays characteristics required for a plasminogen binding protein (1997), Biochim. Biophys. Acta, 1337, 27-39.
Organisms: Homo sapiens
Protein: recombinant alpha-enolase
Natural substrates and products: 2-phospho-D-glycerate -> ? (the enzyme is a plasminogen binding protein)
Substrates and products: 2-phospho-D-glycerate -> phosphoenolpyruvate
Subunits: dimer (SDS-PAGE); dimer (2 * 48000, recombinant alpha-enolase)
Molecular weight: 48000 Da (2 * 48000, recombinant alpha-enolase); 93000 Da (gel filtration)
Cloning: expression in Escherichia coli

Green, G.A.; Girardot, R.; Baldacini, O.; Ledig, M.; Monteil, H. Characterization of enolase from Clostridium difficile (1993), Curr. Microbiol., 26, 53-56.
Organisms: Clostridioides difficile, Paeniclostridium sordellii, Paraclostridium bifermentans
Substrates and products: 2-phospho-D-glycerate -> phosphoenolpyruvate [Clostridioides difficile, Paeniclostridium sordellii, Paraclostridium bifermentans]
Metals and ions: Mg2+ (optimal concentration: 1 mM) [Clostridioides difficile]; Zn2+ (optimal concentration: 1 mM) [Clostridioides difficile]
Inhibitors (-): F- (in presence of phosphate, competitive) [Clostridioides difficile]
Subunits: x * 50000, SDS-PAGE [Clostridioides difficile]
Molecular weight: 50000 Da (x * 50000, SDS-PAGE) [Clostridioides difficile]; 300000 Da (non-denaturing PAGE) [Clostridioides difficile]; 338000 Da (gel filtration) [Clostridioides difficile]
pH optimum: 7.6 [Clostridioides difficile]
Temperature optimum: 25-50 °C [Clostridioides difficile]
Temperature range: 25-80 °C (80°C: 27% of maximal activity) [Clostridioides difficile]; 25-80 °C (25-50°C: maximal activity, 60°C, 89% of maximal activity, 70°C: 57% of maximal activity) [Clostridioides difficile]
Storage: -20°C, 10 mM Tris-HCL, pH 7.5, stable [Clostridioides difficile]
Purification: partial [Paeniclostridium sordellii, Paraclostridium bifermentans]

Lal, S.K.; Kelley, P.M.; Elthon, T.E. Purification and differential expression of enolase from maize (1994), Physiol. Plant., 91, 587-592.
Organisms: Zea mays
Protein: 3 isoelectric forms
Substrates and products: 2-phospho-D-glycerate -> phosphoenolpyruvate
Specific activity: 10.3 µmol/min/mg
Source tissue: seed
Subunits: x * 56000, SDS-PAGE
Molecular weight: 56000 Da (x * 56000, SDS-PAGE)

Aoki, T.; Tanaka, T.; Watabe, H. Purification and characterization of gamma-enolase from various mammals (1992), Chem. Pharm. Bull., 40, 1236-1239.
Organisms: Bos taurus, Canis lupus familiaris, Capra hircus, Oryctolagus cuniculus, Rattus norvegicus, Sus scrofa
Protein: cow [Bos taurus]
Substrates and products: 2-phospho-D-glycerate -> phosphoenolpyruvate [Rattus norvegicus, Sus scrofa, Bos taurus, Oryctolagus cuniculus, Canis lupus familiaris, Capra hircus]
Source tissue: brain [Rattus norvegicus, Sus scrofa, Bos taurus, Oryctolagus cuniculus, Canis lupus familiaris, Capra hircus]
Subunits: dimer [Sus scrofa, Oryctolagus cuniculus]; dimer (2 * 46000, gama,gamma-enolase, SDS-PAGE) [Rattus norvegicus]
Molecular weight: 46000 Da (2 * 46000, gama,gamma-enolase, SDS-PAGE) [Rattus norvegicus]

Huether, F.J.; Psarros, N.; Duschner, H. Isolation, characterization, and inhibition kinetics of enolase from Streptococcus rattus FA-1 (1990), Infect. Immun., 58, 1043-1047.
Organisms: Streptococcus ratti, Streptococcus ratti FA-1
Protein: FA-1 [Streptococcus ratti, Streptococcus ratti FA-1]
Substrates and products: 2-phospho-D-glycerate -> phosphoenolpyruvate [Streptococcus ratti, Streptococcus ratti FA-1]; 2-phospho-D-glycerate -> phosphoenolpyruvate + H2O [Streptococcus ratti, Streptococcus ratti FA-1]
Activators (+): phosphate (slight stimulation without F-) [Streptococcus ratti]
Inhibitors (-): 2-phosphoglycerate (competitive) [Streptococcus ratti]; F- [Streptococcus ratti]; monofluorophosphate [Streptococcus ratti]
KM: 4.35 mM for 2-phospho-D-glycerate [Streptococcus ratti]
Specific activity: 918 µmol/min/mg (monomeric enzyme form) [Streptococcus ratti]; 1118 µmol/min/mg (dimeric enzyme form) [Streptococcus ratti]
Molecular weight: 22000 Da (monomeric enzyme form, gel filtration, nondenaturing PAGE) [Streptococcus ratti]; 49000 Da (dimeric enzyme form, gel filtration, native PAGE) [Streptococcus ratti]

Nakagawa, T.; Nagayama, F. Enzymatic properties of enolase from fish muscle (1991), Comp. Biochem. Physiol. B, 98, 355-359.
Organisms: Cyprinus carpio, Oryctolagus cuniculus, Pagrus major, Scomber japonicus
Substrates and products: 2-phospho-D-glycerate <=> phosphoenolpyruvate [Oryctolagus cuniculus, Pagrus major, Scomber japonicus, Cyprinus carpio]; 2-phospho-D-glycerate -> phosphoenolpyruvate + H2O [Oryctolagus cuniculus, Pagrus major, Scomber japonicus, Cyprinus carpio]; phosphoenolpyruvate <=> 2-phospho-D-glycerate [Oryctolagus cuniculus, Pagrus major, Scomber japonicus, Cyprinus carpio]
Metals and ions: Mg2+ (Km: 0.7 mM) [Pagrus major]; Mg2+ (Km: 0.67 mM) [Cyprinus carpio]; Mg2+ (Km: 0.73 mM) [Scomber japonicus]; Mg2+ (Km: 0.69 mM) [Oryctolagus cuniculus]; Mg2+ (absolute requirement for divalent metal ions, Mg2+ is most effective) [Oryctolagus cuniculus, Pagrus major, Scomber japonicus, Cyprinus carpio]; Mn2+ (can partially replace Mg2+ in activation) [Oryctolagus cuniculus, Pagrus major, Scomber japonicus, Cyprinus carpio]; Zn2+ (can partially replace Mg2+ in activation) [Oryctolagus cuniculus, Pagrus major, Scomber japonicus, Cyprinus carpio]
Inhibitors (-): phosphate (competitive inhibition at 2-4 mM phosphate with respect to 2-phosphoglycerate becomes noncompetitive in presence of 20-40 mM phosphate) [Cyprinus carpio, Oryctolagus cuniculus, Pagrus major, Scomber japonicus]
KM: 0.038 mM for 2-phospho-D-glycerate [Scomber japonicus]; 0.05 mM for 2-phospho-D-glycerate [Pagrus major]; 0.061 mM for 2-phospho-D-glycerate [Oryctolagus cuniculus]; 0.069 mM for 2-phospho-D-glycerate [Cyprinus carpio]; 0.11 mM for phosphoenolpyruvate [Scomber japonicus]; 0.2 mM for phosphoenolpyruvate [Pagrus major, Cyprinus carpio]; 0.25 mM for phosphoenolpyruvate [Oryctolagus cuniculus]
Specific activity: 56.1 µmol/min/mg [Scomber japonicus]; 61.7 µmol/min/mg [Scomber japonicus]; 76.2 µmol/min/mg [Pagrus major]
Source tissue: muscle [Oryctolagus cuniculus, Pagrus major, Scomber japonicus, Cyprinus carpio]
Subunits: dimer (2 * 50000, SDS-PAGE) [Scomber japonicus]; dimer (2 * 51000, SDS-PAGE) [Cyprinus carpio]; dimer (2 * 48000, SDS-PAGE) [Oryctolagus cuniculus]; dimer (2 * 52000, SDS-PAGE) [Pagrus major]
Molecular weight: 48000 Da (2 * 48000, SDS-PAGE) [Oryctolagus cuniculus]; 50000 Da (2 * 50000, SDS-PAGE) [Scomber japonicus]; 51000 Da (2 * 51000, SDS-PAGE) [Cyprinus carpio]; 52000 Da (2 * 52000, SDS-PAGE) [Pagrus major]; 92000 Da (gel filtration) [Oryctolagus cuniculus]; 93000 Da (gel filtration) [Scomber japonicus]; 94000 Da (gel filtration) [Cyprinus carpio]; 95500 Da (gel filtration) [Pagrus major]
pH optimum: 6.6 (formation of 2-phosphoglycerate) [Scomber japonicus, Cyprinus carpio]; 6.9 (formation of phosphoenolpyruvate) [Oryctolagus cuniculus, Cyprinus carpio]; 7 [Oryctolagus cuniculus]; 7.1 (formation of 2-phosphoglycerate) [Pagrus major]; 7.1 (formation of phosphoenolpyruvate) [Scomber japonicus]; 7.3 (formation of phosphoenolpyruvate) [Pagrus major]

Kaufmann, M.; Batholmes, P. Purification, characterization and inhibition by fluoride of enolase from Streptococcus mutans DSM 320523 (1992), Caries Res., 26, 110-116.
Organisms: Streptococcus mutans
Protein: DSM 320523
Substrates and products: 2-phospho-D-glycerate -> phosphoenolpyruvate; 2-phospho-D-glycerate -> phosphoenolpyruvate + H2O
Inhibitors (-): F- (noncompetitive inhibition below 10 mM, competitive above 10 mM); inhibition of enolase by fluoride in combination with phosphate can influence glycolysis and so reduce acid production of even growth rate, thereby leading to potential anticariogenic effects; Na2PO3F
KM: 0.44 mM for 2-phospho-D-glycerate (in presence of 1 mM Mg2+)
Subunits: octamer (8 * 45000, SDS-PAGE)
Molecular weight: 45000 Da (8 * 45000, SDS-PAGE); 350000 Da (equilibrium sedimentation)

Provost, J.J.; Ray, P.D.; Lambeth, D.O. Concomitant purification and characterization of malate dehydrogenase, aspartate transaminase, nucleoside diphosphate kinase and enolase from rabbit liver cytosol (1996), Prep. Biochem. Biotechnol., 26, 121-133.
Organisms: Oryctolagus cuniculus
Substrates and products: 2-phospho-D-glycerate -> phosphoenolpyruvate
Specific activity: 51 µmol/min/mg
Localisation: cytosol
Source tissue: liver
Subunits: dimer (2 * 47000, SDS-PAGE)
Molecular weight: 47000 Da (2 * 47000, SDS-PAGE); 85500 Da (gel filtration)

Kaneta, M.; Aoki, T.; Onagi, H.; Morikawa, J.; Watabe, H. Biochemical and immunochemical properties of modified human neuron-specific enolase (1997), Biol. Pharm. Bull., 20, 556-559.
Organisms: Homo sapiens
Substrates and products: 2-phospho-D-glycerate -> phosphoenolpyruvate; 2-phospho-D-glycerate -> phosphoenolpyruvate + H2O
KM: 0.22 mM for 2-phospho-D-glycerate (Y-NSE.H6); 0.24 mM for 2-phospho-D-glycerate (R-NSE); 0.25 mM for 2-phospho-D-glycerate (Y-NSE)
Variants: recombinant neuron-specific enolase (R-NSE) has markedly decreased binding affinity to anti-neuron-specific enolase antibodies. Reactivity of modified neuron-specific enolases (Y-NSE with one Tyr residue added at the N-terminal of the recombinant neuron-specific enolase. Y-NSE.H6 with six His residues further added at the C-terminal of recombinant neuron-specific enolase) to the antibody is almost equivalent to that of human brain gamma,gamma-enolase
Subunits: x * 46000, enzyme R-NSE, enzyme Y-NSE, SDS-PAGE; x * 47000, Y-NSE.H6, SDS-PAGE
Molecular weight: 46000 Da (x * 46000, enzyme R-NSE, enzyme Y-NSE, SDS-PAGE); 47000 Da (x * 47000, Y-NSE.H6, SDS-PAGE)
pH optimum: 7.4-7.6 (R-NSE, Y-NSE, Y-NSE.H6)
Cloning: expression in Escherichia coli; neuron specific enolase and modified neuron-specific enolases: Y-NSE with one Tyr residue added at the N-terminal of the recombinant neuron-specific enolase

Curran, T.M.; Buckley, D.H.; Marquis, R.E. Quasi-irreversible inhibition of enolase of Streptococcus mutans by fluoride (1994), FEMS Microbiol. Lett., 119, 283-288.
Organisms: Streptococcus mutans
Substrates and products: 2-phospho-D-glycerate -> phosphoenolpyruvate
Inhibitors (-): F- (quasi-irreverible inhibition above 0.01 mM)

Brewer, J.M.; Robson, R.L.; Glover, C.V.C.; Holland, M.J.; Lebioda, L. Preparation and characterization of the E168Q site-directed mutant of yeast enolase 1 (1993), Proteins Struct. Funct. Genet., 17, 426-434.
Organisms: Saccharomyces cerevisiae
Protein: enolase 1 and mutant E168Q of enolase 1
Substrates and products: 2-phospho-D-glycerate -> phosphoenolpyruvate
Variants: E168Q (the mutant has approximately 0.01% of the activity of native enolase. It binds 3-aminoenolpyruvate-2-phosphate, the 3-amino analogue of the product phosphoenolpyruvate and D-tartronate semialdehyde-2-phosphate, the aldehyde analogue of the substrate 2-phosphoglycerate, the latter two with affinities similar to those of the native enzyme)